Pathway figure: KEGG pathway analysis of the metabolites and genes that changed in response to melatonin and/or ethylene
Paper: Melatonin alters the secondary metabolite profile of grape berry skin by promoting VvMYB14-mediated ethylene biosynthesis. Wanyun Ma, et al. Hortic Res. 2021;8:43. PMC7917092, F5

Caption: The schematic was made by integrating the pathways of ko00945, ko00350, ko00360, ko00944, and ko00950. Each solid black arrow represents an enzyme-catalyzed reaction. The dotted line means that the uncertain enzyme-catalyzed processes are included. The boxes with white backgrounds indicate that metabolites were not detected in this study. The boxes with color represent the metabolites whose content changed in response to MT treatment, the difference in metabolite content is expressed as the log2(fold change) value, and the normalized values are shown on a color scale. The asterisk represents a significant difference, and E means that inhibition of ethylene signaling by 1-MCP reduced the effects of MT on DAMs. The genes whose expression was upregulated or downregulated are highlighted with red or green colors, respectively. PAL1 phenylalanine ammonia lyase, VIT_206s0004g02620, TAT tyrosine aminotransferase, VIT_212s0028g03200, PPO polyphenol oxidase, VIT_200s0480g00070 and VIT_210s0116g00560, FLS1 flavonol synthase, VIT_218s0001g03470, STS1 stilbene synthase, VIT_216s0100g00950, F3’H flavonoid-3’-hydroxylase, VIT_217s0000g07200 and VIT_217s0000g07210, SOHT shikimate O-hydroxycinnamoyltransferase, VIT_202s0087g00370 and VIT_209s0096g00660, COMT caffeoyl-CoA O-methyltransferase, VIT_212s0028g03110, DFR dihydroflavonol 4-reductase, VIT_218s0001g12800, LAR2 leucoanthocyanidin reductase, VIT_217s0000g04150, SDH shikimate dehydrogenase, VIT_214s0030g00660 and VIT_214s0030g00650
